Organism: Arabidopsis thaliana
Source: iPTMnet
Note: the organism is that of the substrates

Substrates (phosphorylation sites) (1):
- PPDK (pyruvate orthophosphate dikinase): T543 (UniProt); PMID 18433157

Enzyme: PDRP1
